glutamate-1-semialdehyde 2,1-aminomutase
Rhea reaction RHEA:14265 (part 2 of 3)

Enzyme classification: EC 5.4.3.8, glutamate-1-semialdehyde 2,1-aminomutase
Equation: (S)-4-amino-5-oxopentanoate = 5-aminolevulinate
Participants:
- (S)-4-amino-5-oxopentanoate [(S)-4-amino-5-oxopentanoic acid zwitterion]: CHEBI:57501; formula C5H9NO3, charge 0; SMILES [NH3+][C@H](C=O)CCC(=O)[O-]
- 5-aminolevulinate [5-ammoniolevulinate]: CHEBI:356416; formula C5H9NO3, charge 0; SMILES [NH3+]CC(=O)CCC(=O)[O-]
Reaction SMILES (left to right): [H]C(=O)[C@@H]([NH3+])CCC(=O)[O-]>>[NH3+]CC(=O)CCC(=O)[O-]
Status: approved, chemically balanced.
Gene Ontology function: GO:0042286 glutamate-1-semialdehyde 2,1-aminomutase activity
Cross-references: EcoCyc GSAAMINOTRANS-RXN; MetaCyc GSAAMINOTRANS-RXN; M-CSA M0195; KEGG R02272

- Escherichia coli O127:H6 (strain E2348/69 / EPEC): hemL, Glutamate-1-semialdehyde 2,1-aminomutase (B7UIK1; by sequence model)
- Escherichia coli O139:H28 (strain E24377A / ETEC): hemL, Glutamate-1-semialdehyde 2,1-aminomutase (A7ZHP6; by sequence model)
- Escherichia coli O157:H7: hemL, Glutamate-1-semialdehyde 2,1-aminomutase (Q8X4V5; by sequence model)
- Escherichia coli O157:H7 (strain EC4115 / EHEC): hemL, Glutamate-1-semialdehyde 2,1-aminomutase (B5Z0D4; by sequence model)
- Escherichia coli O17:K52:H18 (strain UMN026 / ExPEC): hemL, Glutamate-1-semialdehyde 2,1-aminomutase (B7N823; by sequence model)
- Escherichia coli O1:K1 / APEC: hemL, Glutamate-1-semialdehyde 2,1-aminomutase (A1A7K0; by sequence model)
- Escherichia coli O45:K1 (strain S88 / ExPEC): hemL, Glutamate-1-semialdehyde 2,1-aminomutase (B7MBD7; by sequence model)
- Escherichia coli O6:H1 (strain CFT073 / ATCC 700928 / UPEC): hemL, Glutamate-1-semialdehyde 2,1-aminomutase (Q8FL16; by sequence model)
- Escherichia coli O6:K15:H31 (strain 536 / UPEC): hemL, Glutamate-1-semialdehyde 2,1-aminomutase (Q0TLH7; by sequence model)
- Escherichia coli O7:K1 (strain IAI39 / ExPEC): hemL, Glutamate-1-semialdehyde 2,1-aminomutase (B7NIB7; by sequence model)
- Escherichia coli O8 (strain IAI1): hemL, Glutamate-1-semialdehyde 2,1-aminomutase (B7M195; by sequence model)
- Escherichia coli O81 (strain ED1a): hemL, Glutamate-1-semialdehyde 2,1-aminomutase (B7MP16; by sequence model)
- Escherichia coli O9:H4 (strain HS): hemL, Glutamate-1-semialdehyde 2,1-aminomutase (A7ZWA2; by sequence model)
- Escherichia fergusonii (strain ATCC 35469 / DSM 13698 / CCUG 18766 / IAM 14443 / JCM 21226 / LMG 7866 / NBRC 102419 / NCTC 12128 / CDC 0568-73): hemL, Glutamate-1-semialdehyde 2,1-aminomutase (B7LWB5; by sequence model)
- Exiguobacterium artemiae (strain DSM 17290 / CCUG 55495 / CIP 109462 / JCM 13490 / 255-15) (Exiguobacterium sibiricum): hemL2, Glutamate-1-semialdehyde 2,1-aminomutase 2 (B1YJU8; by sequence model); hemL1, Glutamate-1-semialdehyde 2,1-aminomutase 1 (B1YK58; by sequence model)
- Exiguobacterium sp. (strain ATCC BAA-1283 / AT1b): hemL1, Glutamate-1-semialdehyde 2,1-aminomutase 1 (C4L367; by sequence model); hemL2, Glutamate-1-semialdehyde 2,1-aminomutase 2 (C4L4J9; by sequence model)
- Flavobacterium johnsoniae (strain ATCC 17061 / DSM 2064 / JCM 8514 / BCRC 14874 / CCUG 350202 / NBRC 14942 / NCIMB 11054 / UW101) (Cytophaga johnsonae): hemL, Glutamate-1-semialdehyde 2,1-aminomutase (A5FIM3; by sequence model)
- Flavobacterium psychrophilum (strain ATCC 49511 / DSM 21280 / CIP 103535 / JIP02/86): hemL, Glutamate-1-semialdehyde 2,1-aminomutase (A6GYW4; by sequence model)
- Francisella philomiragia subsp. philomiragia (strain ATCC 25017 / CCUG 19701 / FSC 153 / O#319-036): hemL, Glutamate-1-semialdehyde 2,1-aminomutase (B0U0T6; by sequence model)
- Francisella tularensis subsp. holarctica (strain FTNF002-00 / FTA): hemL, Glutamate-1-semialdehyde 2,1-aminomutase (A7NCX8; by sequence model)
- Francisella tularensis subsp. holarctica (strain LVS): hemL, Glutamate-1-semialdehyde 2,1-aminomutase (Q2A2U8; by sequence model)
- Francisella tularensis subsp. holarctica (strain OSU18): hemL, Glutamate-1-semialdehyde 2,1-aminomutase (Q0BLC7; by sequence model)
- Francisella tularensis subsp. mediasiatica (strain FSC147): hemL, Glutamate-1-semialdehyde 2,1-aminomutase (B2SGG7; by sequence model)
- Francisella tularensis subsp. novicida (strain ATCC 15482 / CCUG 33449 / U112): hemL, Glutamate-1-semialdehyde 2,1-aminomutase (A0Q628; by sequence model)
- Francisella tularensis subsp. tularensis (strain FSC 198): hemL, Glutamate-1-semialdehyde 2,1-aminomutase (Q14HS1; by sequence model)
- Francisella tularensis subsp. tularensis (strain SCHU S4 / Schu 4): hemL, Glutamate-1-semialdehyde 2,1-aminomutase (Q5NGB9; by sequence model)
- Francisella tularensis subsp. tularensis (strain WY96-3418): hemL, Glutamate-1-semialdehyde 2,1-aminomutase (A4IXN8; by sequence model)
- Frankia alni (strain DSM 45986 / CECT 9034 / ACN14a): hemL, Glutamate-1-semialdehyde 2,1-aminomutase (Q0RS03; by sequence model)
- Frankia casuarinae (strain DSM 45818 / CECT 9043 / HFP020203 / CcI3): hemL, Glutamate-1-semialdehyde 2,1-aminomutase (Q2JFQ1; by sequence model)
- Fusobacterium nucleatum subsp. nucleatum (strain ATCC 25586 / DSM 15643 / BCRC 10681 / CIP 101130 / JCM 8532 / KCTC 2640 / LMG 13131 / VPI 4355): hemL, Glutamate-1-semialdehyde 2,1-aminomutase (Q8RFY7; by sequence model)
- Gemmatimonas aurantiaca (strain DSM 14586 / JCM 11422 / NBRC 100505 / T-27): hemL, Glutamate-1-semialdehyde 2,1-aminomutase (C1A7K7; by sequence model)
- Geobacillus kaustophilus (strain HTA426): hemL2, Glutamate-1-semialdehyde 2,1-aminomutase 2 (Q5KWK9; by sequence model); hemL1, Glutamate-1-semialdehyde 2,1-aminomutase 1 (Q5L2S4; by sequence model)
- Geobacillus thermodenitrificans (strain NG80-2): hemL1, Glutamate-1-semialdehyde 2,1-aminomutase 1 (A4IKL1; by sequence model); hemL2, Glutamate-1-semialdehyde 2,1-aminomutase 2 (A4IRG2; by sequence model)
- Geobacter metallireducens (strain ATCC 53774 / DSM 7210 / GS-15): hemL, Glutamate-1-semialdehyde 2,1-aminomutase (Q39QA6; by sequence model)
- Geobacter sulfurreducens (strain ATCC 51573 / DSM 12127 / PCA): hemL, Glutamate-1-semialdehyde 2,1-aminomutase (Q74GA9; by sequence model)
- Geotalea daltonii (strain DSM 22248 / JCM 15807 / FRC-32) (Geobacter daltonii): hemL, Glutamate-1-semialdehyde 2,1-aminomutase (B9LZL6; by sequence model)
- Geotalea uraniireducens (strain Rf4) (Geobacter uraniireducens): hemL, Glutamate-1-semialdehyde 2,1-aminomutase (A5G9C0; by sequence model)
- Glaesserella parasuis serovar 5 (strain SH0165) (Haemophilus parasuis): hemL, Glutamate-1-semialdehyde 2,1-aminomutase (B8F7H5; by sequence model)
- Gloeobacter violaceus (strain ATCC 29082 / PCC 7421): hemL, Glutamate-1-semialdehyde 2,1-aminomutase (Q7NPI4; by sequence model)
- Gloeothece citriformis (strain PCC 7424) (Cyanothece sp. (strain PCC 7424)): hemL, Glutamate-1-semialdehyde 2,1-aminomutase (B7KA18; by sequence model)
- Glycine max (Soybean) (Glycine hispida): GSA1, Glutamate-1-semialdehyde 2,1-aminomutase, chloroplastic (P45621)
- Hahella chejuensis (strain KCTC 2396): hemL, Glutamate-1-semialdehyde 2,1-aminomutase (Q2S8X9; by sequence model)
- Halalkalibacterium halodurans (strain ATCC BAA-125 / DSM 18197 / FERM 7344 / JCM 9153 / C-125) (Bacillus halodurans): hemL2, Glutamate-1-semialdehyde 2,1-aminomutase 2 (Q9K8G3; by sequence model); hemL1, Glutamate-1-semialdehyde 2,1-aminomutase 1 (Q9KEB0; by sequence model)
- Haloarcula marismortui (strain ATCC 43049 / DSM 3752 / JCM 8966 / VKM B-1809) (Halobacterium marismortui): hemL, Glutamate-1-semialdehyde 2,1-aminomutase (Q5UZ90; by sequence model)
- Halobacterium salinarum (strain ATCC 29341 / DSM 671 / R1): hemL, Glutamate-1-semialdehyde 2,1-aminomutase (B0R7L9; by sequence model)
- Halobacterium salinarum (strain ATCC 700922 / JCM 11081 / NRC-1) (Halobacterium halobium): hemL, Glutamate-1-semialdehyde 2,1-aminomutase (Q9HMY8)
- Haloquadratum walsbyi (strain DSM 16790 / HBSQ001): hemL, Glutamate-1-semialdehyde 2,1-aminomutase (Q18ES5; by sequence model)
- Halorhodospira halophila (strain DSM 244 / SL1) (Ectothiorhodospira halophila (strain DSM 244 / SL1)): hemL, Glutamate-1-semialdehyde 2,1-aminomutase (A1WYL3; by sequence model)
- Halorubrum lacusprofundi (strain ATCC 49239 / DSM 5036 / JCM 8891 / ACAM 34): hemL, Glutamate-1-semialdehyde 2,1-aminomutase (B9LTZ9; by sequence model)
- Hamiltonella defensa subsp. Acyrthosiphon pisum (strain 5AT): hemL, Glutamate-1-semialdehyde 2,1-aminomutase (C4K6Y5; by sequence model)
- Helicobacter acinonychis (strain Sheeba): hemL, Glutamate-1-semialdehyde 2,1-aminomutase (Q17X40; by sequence model)
- Helicobacter hepaticus (strain ATCC 51449 / 3B1): hemL, Glutamate-1-semialdehyde 2,1-aminomutase (Q7VHK3; by sequence model)
- Helicobacter pylori (strain ATCC 700392 / 26695) (Campylobacter pylori): hemL, Glutamate-1-semialdehyde 2,1-aminomutase (P56115)
- Helicobacter pylori (strain DSM 105292 / G27): hemL, Glutamate-1-semialdehyde 2,1-aminomutase (B5ZA72; by sequence model)
- Helicobacter pylori (strain HPAG1): hemL, Glutamate-1-semialdehyde 2,1-aminomutase (Q1CUJ7; by sequence model)
- Helicobacter pylori (strain J99 / ATCC 700824) (Campylobacter pylori J99): hemL, Glutamate-1-semialdehyde 2,1-aminomutase (Q9ZMD0)
- Helicobacter pylori (strain P12): hemL, Glutamate-1-semialdehyde 2,1-aminomutase (B6JKN5; by sequence model)
- Helicobacter pylori (strain Shi470): hemL, Glutamate-1-semialdehyde 2,1-aminomutase (B2USD7; by sequence model)
- Heliobacterium modesticaldum (strain ATCC 51547 / Ice1): hemL, Glutamate-1-semialdehyde 2,1-aminomutase (B0TFV0; by sequence model)
- Herminiimonas arsenicoxydans: hemL, Glutamate-1-semialdehyde 2,1-aminomutase (A4G8N0; by sequence model)
- Herpetosiphon aurantiacus (strain ATCC 23779 / DSM 785 / 114-95): hemL, Glutamate-1-semialdehyde 2,1-aminomutase (A9B550; by sequence model)
- Histophilus somni (strain 129Pt) (Haemophilus somnus): hemL, Glutamate-1-semialdehyde 2,1-aminomutase (Q0I3R7; by sequence model)
- Histophilus somni (strain 2336) (Haemophilus somnus): hemL, Glutamate-1-semialdehyde 2,1-aminomutase (B0UST3; by sequence model)
- Hordeum vulgare (Barley): GSA, Glutamate-1-semialdehyde 2,1-aminomutase, chloroplastic (P18492)
- Hydrogenobaculum sp. (strain Y04AAS1): hemL, Glutamate-1-semialdehyde 2,1-aminomutase (B4U8M6; by sequence model)
- Hydrogenovibrio crunogenus (strain DSM 25203 / XCL-2) (Thiomicrospira crunogena): hemL, Glutamate-1-semialdehyde 2,1-aminomutase (Q31FB1; by sequence model)
- Hyperthermus butylicus (strain DSM 5456 / JCM 9403 / PLM1-5): hemL, Glutamate-1-semialdehyde 2,1-aminomutase (A2BL27; by sequence model)
- Idiomarina loihiensis (strain ATCC BAA-735 / DSM 15497 / L2-TR): hemL, Glutamate-1-semialdehyde 2,1-aminomutase (Q5QVP9; by sequence model)
- Ignicoccus hospitalis (strain KIN4/I / DSM 18386 / JCM 14125): hemL, Glutamate-1-semialdehyde 2,1-aminomutase (A8AAB3; by sequence model)
- Janthinobacterium sp. (strain Marseille) (Minibacterium massiliensis): hemL, Glutamate-1-semialdehyde 2,1-aminomutase (A6T2A2; by sequence model)
- Kineococcus radiotolerans (strain ATCC BAA-149 / DSM 14245 / SRS30216): hemL, Glutamate-1-semialdehyde 2,1-aminomutase (A6W5M6; by sequence model)
- Klebsiella pneumoniae subsp. pneumoniae (strain ATCC 700721 / MGH 78578): hemL, Glutamate-1-semialdehyde 2,1-aminomutase (A6T4V8; by sequence model)
- Klebsiella variicola (strain 342) (Klebsiella pneumoniae): hemL, Glutamate-1-semialdehyde 2,1-aminomutase (B5Y1L5; by sequence model)
- Kocuria rhizophila (strain ATCC 9341 / DSM 348 / NBRC 103217 / DC2201): hemL, Glutamate-1-semialdehyde 2,1-aminomutase (B2GL27; by sequence model)
- Koribacter versatilis (strain Ellin345): hemL, Glutamate-1-semialdehyde 2,1-aminomutase (Q1IHV2; by sequence model)
- Lachnoclostridium phytofermentans (strain ATCC 700394 / DSM 18823 / ISDg) (Clostridium phytofermentans): hemL1, Glutamate-1-semialdehyde 2,1-aminomutase 1 (A9KP86; by sequence model); hemL2, Glutamate-1-semialdehyde 2,1-aminomutase 2 (A9KSC7; by sequence model)
- Laribacter hongkongensis (strain HLHK9): hemL, Glutamate-1-semialdehyde 2,1-aminomutase (C1D9B6; by sequence model)
- Lawsonia intracellularis (strain PHE/MN1-00): hemL, Glutamate-1-semialdehyde 2,1-aminomutase (Q1MPW7; by sequence model)
- Legionella pneumophila (strain Corby): hemL, Glutamate-1-semialdehyde 2,1-aminomutase (A5IC29; by sequence model)
- Legionella pneumophila (strain Lens): hemL, Glutamate-1-semialdehyde 2,1-aminomutase (Q5WWG1; by sequence model)
- Legionella pneumophila (strain Paris): hemL, Glutamate-1-semialdehyde 2,1-aminomutase (Q5X529; by sequence model)
- Legionella pneumophila subsp. pneumophila (strain Philadelphia 1 / ATCC 33152 / DSM 7513): hemL, Glutamate-1-semialdehyde 2,1-aminomutase (Q5ZVA6; by sequence model)
- Leifsonia xyli subsp. xyli (strain CTCB07): hemL, Glutamate-1-semialdehyde 2,1-aminomutase (Q6AHE8; by sequence model)
- Leptospira biflexa serovar Patoc (strain Patoc 1 / ATCC 23582 / Paris): hemL, Glutamate-1-semialdehyde 2,1-aminomutase (B0SNK3; by sequence model)
- Leptospira biflexa serovar Patoc (strain Patoc 1 / Ames): hemL, Glutamate-1-semialdehyde 2,1-aminomutase (B0SF64; by sequence model)
- Leptospira borgpetersenii serovar Hardjo-bovis (strain JB197): hemL, Glutamate-1-semialdehyde 2,1-aminomutase (Q04NV4; by sequence model)
- Leptospira borgpetersenii serovar Hardjo-bovis (strain L550): hemL, Glutamate-1-semialdehyde 2,1-aminomutase (Q04X52; by sequence model)
- Leptospira interrogans serogroup Icterohaemorrhagiae serovar Lai (strain 56601): hemL, Glutamate-1-semialdehyde 2,1-aminomutase (Q8EY44; by sequence model)
- Leptospira interrogans serogroup Icterohaemorrhagiae serovar copenhageni (strain Fiocruz L1-130): hemL, Glutamate-1-semialdehyde 2,1-aminomutase (Q75G04; by sequence model)
- Leptothrix cholodnii (strain ATCC 51168 / LMG 8142 / SP-6) (Leptothrix discophora (strain SP-6)): hemL, Glutamate-1-semialdehyde 2,1-aminomutase (B1Y8G2; by sequence model)
- Limosilactobacillus reuteri (strain DSM 20016) (Lactobacillus reuteri): hemL, Glutamate-1-semialdehyde 2,1-aminomutase (A5VM65; by sequence model)
- Limosilactobacillus reuteri subsp. reuteri (strain JCM 1112) (Lactobacillus reuteri): hemL, Glutamate-1-semialdehyde 2,1-aminomutase (B2G9H2; by sequence model)
- Listeria innocua serovar 6a (strain ATCC BAA-680 / CLIP 11262): hemL2, Glutamate-1-semialdehyde 2,1-aminomutase 2 (Q92AX5; by sequence model); hemL1, Glutamate-1-semialdehyde 2,1-aminomutase 1 (Q92BG1; by sequence model)
- Listeria monocytogenes serotype 4a (strain HCC23): hemL1, Glutamate-1-semialdehyde 2,1-aminomutase 1 (B8DFN7; by sequence model); hemL2, Glutamate-1-semialdehyde 2,1-aminomutase 2 (B8DHJ5; by sequence model)
- Listeria monocytogenes serotype 4b (strain CLIP80459): hemL1, Glutamate-1-semialdehyde 2,1-aminomutase 1 (C1KVK0; by sequence model); hemL2, Glutamate-1-semialdehyde 2,1-aminomutase 2 (C1KVY4; by sequence model)
- Listeria monocytogenes serotype 4b (strain F2365): hemL2, Glutamate-1-semialdehyde 2,1-aminomutase 2 (Q71YY2; by sequence model); hemL1, Glutamate-1-semialdehyde 2,1-aminomutase 1 (Q71ZB5; by sequence model)
- Listeria monocytogenes serovar 1/2a (strain ATCC BAA-679 / EGD-e): hemL2, Glutamate-1-semialdehyde 2,1-aminomutase 2 (Q8Y6J9; by sequence model); hemL1, Glutamate-1-semialdehyde 2,1-aminomutase 1 (Q8Y6X8; by sequence model)
- Listeria welshimeri serovar 6b (strain ATCC 35897 / DSM 20650 / CCUG 15529 / CIP 8149 / NCTC 11857 / SLCC 5334 / V8): hemL1, Glutamate-1-semialdehyde 2,1-aminomutase 1 (A0AJ02; by sequence model); hemL2, Glutamate-1-semialdehyde 2,1-aminomutase 2 (A0AJD9; by sequence model)
- Lysinibacillus sphaericus (strain C3-41): hemL1, Glutamate-1-semialdehyde 2,1-aminomutase 1 (B1HUT1; by sequence model); hemL2, Glutamate-1-semialdehyde 2,1-aminomutase 2 (B1HVD3; by sequence model)
- Macrococcoides caseolyticum (strain JCSC5402) (Macrococcus caseolyticus): hemL1, Glutamate-1-semialdehyde 2,1-aminomutase 1 (B9E740; by sequence model); hemL2, Glutamate-1-semialdehyde 2,1-aminomutase 2 (B9E7Y3; by sequence model)
- Magnetococcus marinus (strain ATCC BAA-1437 / JCM 17883 / MC-1): hemL, Glutamate-1-semialdehyde 2,1-aminomutase (A0L3S9; by sequence model)
- Mannheimia succiniciproducens (strain KCTC 0769BP / MBEL55E): hemL, Glutamate-1-semialdehyde 2,1-aminomutase (Q65U43; by sequence model)
- Marinobacter nauticus (strain ATCC 700491 / DSM 11845 / VT8) (Marinobacter aquaeolei): hemL, Glutamate-1-semialdehyde 2,1-aminomutase (A1TYG5; by sequence model)
- Marinomonas sp. (strain MWYL1): hemL, Glutamate-1-semialdehyde 2,1-aminomutase (A6VUX8; by sequence model)
- Metallosphaera sedula (strain ATCC 51363 / DSM 5348 / JCM 9185 / NBRC 15509 / TH2): hemL, Glutamate-1-semialdehyde 2,1-aminomutase (A4YD91; by sequence model)
- Methanobrevibacter smithii (strain ATCC 35061 / DSM 861 / OCM 144 / PS): hemL, Glutamate-1-semialdehyde 2,1-aminomutase (A5UML0; by sequence model)
- Methanocaldococcus jannaschii (strain ATCC 43067 / DSM 2661 / JAL-1 / JCM 10045 / NBRC 100440) (Methanococcus jannaschii): hemL, Glutamate-1-semialdehyde 2,1-aminomutase (Q58020)
- Methanocella arvoryzae (strain DSM 22066 / NBRC 105507 / MRE50): hemL, Glutamate-1-semialdehyde 2,1-aminomutase (Q0W5T3; by sequence model)
- Methanococcoides burtonii (strain DSM 6242 / NBRC 107633 / OCM 468 / ACE-M): hemL, Glutamate-1-semialdehyde 2,1-aminomutase (Q12WM7; by sequence model)
- Methanococcus aeolicus (strain ATCC BAA-1280 / DSM 17508 / OCM 812 / Nankai-3): hemL, Glutamate-1-semialdehyde 2,1-aminomutase (A6UWB3; by sequence model)
- Methanococcus maripaludis (strain C5 / ATCC BAA-1333): hemL, Glutamate-1-semialdehyde 2,1-aminomutase (A4FZY1; by sequence model)
- Methanococcus maripaludis (strain C6 / ATCC BAA-1332): hemL, Glutamate-1-semialdehyde 2,1-aminomutase (A9A875; by sequence model)
- Methanococcus maripaludis (strain C7 / ATCC BAA-1331): hemL, Glutamate-1-semialdehyde 2,1-aminomutase (A6VIL1; by sequence model)
- Methanococcus maripaludis (strain DSM 14266 / JCM 13030 / NBRC 101832 / S2 / LL): hemL, Glutamate-1-semialdehyde 2,1-aminomutase (Q6M0P5; by sequence model)
- Methanococcus vannielii (strain ATCC 35089 / DSM 1224 / JCM 13029 / OCM 148 / SB): hemL, Glutamate-1-semialdehyde 2,1-aminomutase (A6URL2; by sequence model)
- Methanocorpusculum labreanum (strain ATCC 43576 / DSM 4855 / Z): hemL, Glutamate-1-semialdehyde 2,1-aminomutase (A2SQU3; by sequence model)
- Methanoculleus marisnigri (strain ATCC 35101 / DSM 1498 / JR1): hemL, Glutamate-1-semialdehyde 2,1-aminomutase (A3CU65; by sequence model)
- Methanopyrus kandleri (strain AV19 / DSM 6324 / JCM 9639 / NBRC 100938): hemL, Glutamate-1-semialdehyde 2,1-aminomutase (Q8TYL6; by sequence model)
- Methanoregula boonei (strain DSM 21154 / JCM 14090 / 6A8): hemL, Glutamate-1-semialdehyde 2,1-aminomutase (A7I7P2; by sequence model)
- Methanosarcina acetivorans (strain ATCC 35395 / DSM 2834 / JCM 12185 / C2A): hemL, Glutamate-1-semialdehyde 2,1-aminomutase (Q8TT57; by sequence model)
- Methanosarcina barkeri (strain Fusaro / DSM 804): hemL, Glutamate-1-semialdehyde 2,1-aminomutase (Q46CH1; by sequence model)
- Methanosarcina mazei (strain ATCC BAA-159 / DSM 3647 / Goe1 / Go1 / JCM 11833 / OCM 88) (Methanosarcina frisia): hemL, Glutamate-1-semialdehyde 2,1-aminomutase (Q8PW58; by sequence model)
- Methanosphaera stadtmanae (strain ATCC 43021 / DSM 3091 / JCM 11832 / MCB-3): hemL, Glutamate-1-semialdehyde 2,1-aminomutase (Q2NF42; by sequence model)
- Methanosphaerula palustris (strain ATCC BAA-1556 / DSM 19958 / E1-9c): hemL, Glutamate-1-semialdehyde 2,1-aminomutase (B8GJJ2; by sequence model)
- Methanospirillum hungatei JF-1 (strain ATCC 27890 / DSM 864 / NBRC 100397 / JF-1): hemL, Glutamate-1-semialdehyde 2,1-aminomutase (Q2FTK5; by sequence model)
- Methanothermobacter thermautotrophicus (strain ATCC 29096 / DSM 1053 / JCM 10044 / NBRC 100330 / Delta H) (Methanobacterium thermoautotrophicum): hemL, Glutamate-1-semialdehyde 2,1-aminomutase (O26330)
- Methanothrix thermoacetophila (strain DSM 6194 / JCM 14653 / NBRC 101360 / PT) (Methanosaeta thermophila): hemL, Glutamate-1-semialdehyde 2,1-aminomutase (A0B885; by sequence model)
- Methylacidiphilum infernorum (isolate V4) (Methylokorus infernorum (strain V4)): hemL, Glutamate-1-semialdehyde 2,1-aminomutase (B3DY05; by sequence model)
- Methylibium petroleiphilum (strain ATCC BAA-1232 / LMG 22953 / PM1): hemL, Glutamate-1-semialdehyde 2,1-aminomutase (A2SKQ7; by sequence model)
- Methylobacillus flagellatus (strain ATCC 51484 / DSM 6875 / VKM B-1610 / KT): hemL, Glutamate-1-semialdehyde 2,1-aminomutase (Q1GXW0; by sequence model)
- Methylococcus capsulatus (strain ATCC 33009 / NCIMB 11132 / Bath): hemL, Glutamate-1-semialdehyde 2,1-aminomutase (Q60CV0; by sequence model)
- Microcystis aeruginosa (strain NIES-843 / IAM M-2473): hemL, Glutamate-1-semialdehyde 2,1-aminomutase (B0JPW6; by sequence model)
- Moorella thermoacetica (strain ATCC 39073 / JCM 9320): hemL, Glutamate-1-semialdehyde 2,1-aminomutase (Q2RJ31; by sequence model)
- Mycobacterium avium (strain 104): hemL, Glutamate-1-semialdehyde 2,1-aminomutase (A0QLG2; by sequence model)
- Mycobacterium bovis (strain ATCC BAA-935 / AF2122/97): hemL, Glutamate-1-semialdehyde 2,1-aminomutase (P63507)
- Mycobacterium bovis (strain BCG / Pasteur 1173P2): hemL, Glutamate-1-semialdehyde 2,1-aminomutase (A1KG00; by sequence model)
- Mycobacterium bovis (strain BCG / Tokyo 172 / ATCC 35737 / TMC 1019): hemL, Glutamate-1-semialdehyde 2,1-aminomutase (C1AKK4; by sequence model)
- Mycobacterium leprae (strain Br4923): hemL, Glutamate-1-semialdehyde 2,1-aminomutase (B8ZT67; by sequence model)
- Mycobacterium leprae (strain TN): hemL, Glutamate-1-semialdehyde 2,1-aminomutase (P46716)
- Mycobacterium marinum (strain ATCC BAA-535 / M): hemL, Glutamate-1-semialdehyde 2,1-aminomutase (B2HRL5; by sequence model)
- Mycobacterium sp. (strain JLS): hemL, Glutamate-1-semialdehyde 2,1-aminomutase (A3PUB7; by sequence model)
- Mycobacterium sp. (strain KMS): hemL, Glutamate-1-semialdehyde 2,1-aminomutase (A1UAR1; by sequence model)
- Mycobacterium sp. (strain MCS): hemL, Glutamate-1-semialdehyde 2,1-aminomutase (Q1BE73; by sequence model)
- Mycobacterium tuberculosis (strain ATCC 25177 / H37Ra): hemL, Glutamate-1-semialdehyde 2,1-aminomutase (A5TZQ4; by sequence model)
- Mycobacterium tuberculosis (strain ATCC 25618 / H37Rv): hemL, Glutamate-1-semialdehyde 2,1-aminomutase (P9WMN9)
- Mycobacterium tuberculosis (strain CDC 1551 / Oshkosh): hemL, Glutamate-1-semialdehyde 2,1-aminomutase (P9WMN8)
- Mycobacterium ulcerans (strain Agy99): hemL, Glutamate-1-semialdehyde 2,1-aminomutase (A0PLS0; by sequence model)
- Mycobacteroides abscessus (strain ATCC 19977 / DSM 44196 / CCUG 20993 / CIP 104536 / JCM 13569 / NCTC 13031 / TMC 1543 / L948) (Mycobacterium abscessus): hemL, Glutamate-1-semialdehyde 2,1-aminomutase (B1MHH1; by sequence model)
- Mycolicibacterium gilvum (strain PYR-GCK) (Mycobacterium gilvum (strain PYR-GCK)): hemL, Glutamate-1-semialdehyde 2,1-aminomutase (A4T358; by sequence model)
- Mycolicibacterium paratuberculosis (strain ATCC BAA-968 / K-10) (Mycobacterium paratuberculosis): hemL, Glutamate-1-semialdehyde 2,1-aminomutase (Q73SQ3; by sequence model)
- Mycolicibacterium smegmatis (strain ATCC 700084 / mc(2)155) (Mycobacterium smegmatis): hemL, Glutamate-1-semialdehyde 2,1-aminomutase (A0QR33; by sequence model)
- Mycolicibacterium vanbaalenii (strain DSM 7251 / JCM 13017 / BCRC 16820 / KCTC 9966 / NRRL B-24157 / PYR-1) (Mycobacterium vanbaalenii): hemL, Glutamate-1-semialdehyde 2,1-aminomutase (A1T3F2; by sequence model)
- Myxococcus xanthus (strain DK1622): hemL, Glutamate-1-semialdehyde 2,1-aminomutase (Q1DFA7; by sequence model)
- Natranaerobius thermophilus (strain ATCC BAA-1301 / DSM 18059 / JW/NM-WN-LF): hemL, Glutamate-1-semialdehyde 2,1-aminomutase (B2A1H4; by sequence model)
- Natronomonas pharaonis (strain ATCC 35678 / DSM 2160 / CIP 103997 / JCM 8858 / NBRC 14720 / NCIMB 2260 / Gabara) (Halobacterium pharaonis): hemL, Glutamate-1-semialdehyde 2,1-aminomutase (Q3IT20; by sequence model)
- Nautilia profundicola (strain ATCC BAA-1463 / DSM 18972 / AmH): hemL, Glutamate-1-semialdehyde 2,1-aminomutase (B9LA83; by sequence model)
- Neisseria gonorrhoeae (strain ATCC 700825 / FA 1090): hemL, Glutamate-1-semialdehyde 2,1-aminomutase (Q5FAH9; by sequence model)
- Neisseria gonorrhoeae (strain NCCP11945): hemL, Glutamate-1-semialdehyde 2,1-aminomutase (B4RNX2; by sequence model)
- Neisseria meningitidis serogroup A / serotype 4A (strain DSM 15465 / Z2491): hemL, Glutamate-1-semialdehyde 2,1-aminomutase (Q9JW10; by sequence model)
- Neisseria meningitidis serogroup B (strain ATCC BAA-335 / MC58): hemL, Glutamate-1-semialdehyde 2,1-aminomutase (Q9JXW0; by sequence model)
- Neisseria meningitidis serogroup C (strain 053442): hemL, Glutamate-1-semialdehyde 2,1-aminomutase (A9M1G6; by sequence model)
- Neisseria meningitidis serogroup C / serotype 2a (strain ATCC 700532 / DSM 15464 / FAM18): hemL, Glutamate-1-semialdehyde 2,1-aminomutase (A1KS34; by sequence model)
- Nicotiana tabacum (Common tobacco): GSA, Glutamate-1-semialdehyde 2,1-aminomutase, chloroplastic (P31593)
- Nitratidesulfovibrio vulgaris (strain ATCC 29579 / DSM 644 / CCUG 34227 / NCIMB 8303 / VKM B-1760 / Hildenborough) (Desulfovibrio vulgaris): hemL, Glutamate-1-semialdehyde 2,1-aminomutase (Q725I1; by sequence model)
- Nitratidesulfovibrio vulgaris (strain DP4) (Desulfovibrio vulgaris): hemL, Glutamate-1-semialdehyde 2,1-aminomutase (A1V9X6; by sequence model)
- Nitratidesulfovibrio vulgaris (strain DSM 19637 / Miyazaki F) (Desulfovibrio vulgaris): hemL, Glutamate-1-semialdehyde 2,1-aminomutase (B8DN02; by sequence model)
- Nitratiruptor sp. (strain SB155-2): hemL, Glutamate-1-semialdehyde 2,1-aminomutase (A6Q2X6; by sequence model)
- Nitrosococcus oceani (strain ATCC 19707 / BCRC 17464 / JCM 30415 / NCIMB 11848 / C-107): hemL, Glutamate-1-semialdehyde 2,1-aminomutase (Q3JDH7; by sequence model)
- Nitrosomonas europaea (strain ATCC 19718 / CIP 103999 / KCTC 2705 / NBRC 14298): hemL, Glutamate-1-semialdehyde 2,1-aminomutase (Q82UQ8; by sequence model)
- Nitrosomonas eutropha (strain DSM 101675 / C91 / Nm57): hemL, Glutamate-1-semialdehyde 2,1-aminomutase (Q0AFV1; by sequence model)
- Nitrosopumilus maritimus (strain SCM1): hemL, Glutamate-1-semialdehyde 2,1-aminomutase (A9A1A0; by sequence model)
- Nitrosospira multiformis (strain ATCC 25196 / NCIMB 11849 / C 71): hemL, Glutamate-1-semialdehyde 2,1-aminomutase (Q2Y5Q5; by sequence model)
- Nocardia farcinica (strain IFM 10152): hemL, Glutamate-1-semialdehyde 2,1-aminomutase (Q5YP79; by sequence model)
- Nocardioides sp. (strain ATCC BAA-499 / JS614): hemL, Glutamate-1-semialdehyde 2,1-aminomutase (A1SE06; by sequence model)
- Nostoc punctiforme (strain ATCC 29133 / PCC 73102): hemL, Glutamate-1-semialdehyde 2,1-aminomutase (B2J7M9; by sequence model)
- Nostoc sp. (strain PCC 7120 / SAG 25.82 / UTEX 2576): hemL, Glutamate-1-semialdehyde 2,1-aminomutase (Q8YS26; by sequence model)
- Oceanobacillus iheyensis (strain DSM 14371 / CIP 107618 / JCM 11309 / KCTC 3954 / HTE831): hemL1, Glutamate-1-semialdehyde 2,1-aminomutase 1 (Q8CV56; by sequence model); hemL2, Glutamate-1-semialdehyde 2,1-aminomutase 2 (Q8CZE3; by sequence model)
- Oleidesulfovibrio alaskensis (strain ATCC BAA-1058 / DSM 17464 / G20) (Desulfovibrio alaskensis): hemL, Glutamate-1-semialdehyde 2,1-aminomutase (Q30WH2; by sequence model)
- Opitutus terrae (strain DSM 11246 / JCM 15787 / PB90-1): hemL, Glutamate-1-semialdehyde 2,1-aminomutase (B1ZVF7; by sequence model)
- Oryza sativa subsp. japonica (Rice): GSA, Glutamate-1-semialdehyde 2,1-aminomutase, chloroplastic (Q6YZE2)
- Paenarthrobacter aurescens (strain TC1): hemL, Glutamate-1-semialdehyde 2,1-aminomutase (A1R898; by sequence model)
- Paraburkholderia phymatum (strain DSM 17167 / CIP 108236 / LMG 21445 / STM815) (Burkholderia phymatum): hemL, Glutamate-1-semialdehyde 2,1-aminomutase (B2JED5; by sequence model)
- Paraburkholderia phytofirmans (strain DSM 17436 / LMG 22146 / PsJN) (Burkholderia phytofirmans): hemL, Glutamate-1-semialdehyde 2,1-aminomutase (B2T6C2; by sequence model)
- Paraburkholderia xenovorans (strain LB400): hemL, Glutamate-1-semialdehyde 2,1-aminomutase (Q13V40; by sequence model)
- Paracidovorax citrulli (strain AAC00-1) (Acidovorax citrulli): hemL, Glutamate-1-semialdehyde 2,1-aminomutase (A1TKK8; by sequence model)
- Parafrankia sp. (strain EAN1pec): hemL, Glutamate-1-semialdehyde 2,1-aminomutase (A8LCD0; by sequence model)
- Parasynechococcus marenigrum (strain WH8102): hemL, Glutamate-1-semialdehyde 2,1-aminomutase (Q7U598; by sequence model)
- Pasteurella multocida (strain Pm70): hemL, Glutamate-1-semialdehyde 2,1-aminomutase (Q9CNG9; by sequence model)
- Pectobacterium atrosepticum (strain SCRI 1043 / ATCC BAA-672) (Erwinia carotovora subsp. atroseptica): hemL, Glutamate-1-semialdehyde 2,1-aminomutase (Q6D1Z0; by sequence model)
- Pectobacterium carotovorum subsp. carotovorum (strain PC1): hemL, Glutamate-1-semialdehyde 2,1-aminomutase (C6DC32; by sequence model)
- Pelobacter propionicus (strain DSM 2379 / NBRC 103807 / OttBd1): hemL, Glutamate-1-semialdehyde 2,1-aminomutase (A1ASE9; by sequence model)
- Pelodictyon phaeoclathratiforme (strain DSM 5477 / BU-1): hemL, Glutamate-1-semialdehyde 2,1-aminomutase (B4SGW1; by sequence model)
- Pelotomaculum thermopropionicum (strain DSM 13744 / JCM 10971 / SI): hemL, Glutamate-1-semialdehyde 2,1-aminomutase (A5D3M2; by sequence model)
- Persephonella marina (strain DSM 14350 / EX-H1): hemL, Glutamate-1-semialdehyde 2,1-aminomutase (C0QQ98; by sequence model)
- Photobacterium profundum (strain SS9): hemL, Glutamate-1-semialdehyde 2,1-aminomutase (Q6LUS3; by sequence model)
- Photorhabdus laumondii subsp. laumondii (strain DSM 15139 / CIP 105565 / TT01) (Photorhabdus luminescens subsp. laumondii): hemL, Glutamate-1-semialdehyde 2,1-aminomutase (Q7N845; by sequence model)
- Picosynechococcus sp. (strain ATCC 27264 / PCC 7002 / PR-6) (Agmenellum quadruplicatum): hemL, Glutamate-1-semialdehyde 2,1-aminomutase (B1XIT5; by sequence model)
- Picrophilus torridus (strain ATCC 700027 / DSM 9790 / JCM 10055 / NBRC 100828 / KAW 2/3): hemL, Glutamate-1-semialdehyde 2,1-aminomutase (Q6L2G9; by sequence model)
- Polaromonas naphthalenivorans (strain CJ2): hemL, Glutamate-1-semialdehyde 2,1-aminomutase (A1VSM6; by sequence model)
- Polaromonas sp. (strain JS666 / ATCC BAA-500): hemL, Glutamate-1-semialdehyde 2,1-aminomutase (Q12EF7; by sequence model)
- Polynucleobacter asymbioticus (strain DSM 18221 / CIP 109841 / QLW-P1DMWA-1) (Polynucleobacter necessarius subsp. asymbioticus): hemL, Glutamate-1-semialdehyde 2,1-aminomutase (A4SVE6; by sequence model)
- Polynucleobacter necessarius subsp. necessarius (strain STIR1): hemL, Glutamate-1-semialdehyde 2,1-aminomutase (B1XT79; by sequence model)
- Prochlorococcus marinus (strain AS9601): hemL, Glutamate-1-semialdehyde 2,1-aminomutase (A2BPW6; by sequence model)
- Prochlorococcus marinus (strain MIT 9211): hemL, Glutamate-1-semialdehyde 2,1-aminomutase (A9BEA5; by sequence model)
